UDP-N-acetyl-D-galactosamine biosynthesis I

Organisms with evidence: Bacillus subtilis subsp. subtilis str. 168, Mycobacterium tuberculosis H37Rv, Pseudomonas aeruginosa, Streptomyces chartreusis, Homo sapiens, Giardia duodenalis, Plesiomonas shigelloides
Source: MetaCyc

Identifier: PWY-5512
Pathway class: UDP-N-acetyl-D-galactosamine Biosynthesis
Part of: superpathway of UDP-N-acetylglucosamine-derived O-antigen building blocks biosynthesis
Expected taxonomic range: Euryarchaeota; Metazoa; Fungi; Bacteria

Reactions in order:
1. UDP-N-acetyl-α-D-glucosamine <=> UDP-N-acetyl-α-D-galactosamine (EC 5.1.3.7; UDP-N-ACETYLGLUCOSAMINE-4-EPIMERASE-RXN)
   enzyme: UDP-N-acetyl-glucosamine 4-epimerase [Bacillus subtilis], encoded by galE (BSU38860)
   enzyme: UDP-N-acetylgalactosamine 4-epimerase [Mycobacterium tuberculosis], encoded by galE1 (Rv3634c); located in cytosol, inner membrane (sensu Actinobacteria)
   enzyme: UDP-N-acetylglucosamine C4-epimerase [Pseudomonas aeruginosa], encoded by wbpP (Q9RHD6); cofactors: NAD+
   enzyme: UDP-N-acetylglucosamine 4-epimerase [Streptomyces chartreusis], encoded by tunF (E5KJ99); cofactors: NAD+
   enzyme: UDP-N-acetylglucosamine 4-epimerase [Homo sapiens], encoded by GALE (Q14376); cofactors: NAD+
   enzyme: UDP-N-acetylglucosamine 4'-epimerase [Giardia intestinalis], encoded by UAE (Q868I5); located in cytosol
   enzyme: UDP-N-acetylglucosamine C4-epimerase [Plesiomonas shigelloides], encoded by wbgU (Q7BJX9); cofactors: NAD+

Genes (7): galE, galE1, wbpP, tunF, GALE, UAE, wbgU
